L-arabinose degradation via L-ribulose in Shewanella sp. (strain MR-4)

Class: Carbohydrate degradation

Sub-pathway: D-xylulose 5-phosphate from L-arabinose (bacterial route)
Step 1 of 3: L-arabinose isomerase, gene araA (Shewmr4_1979), UniProt Q0HIR5, EC 5.3.1.4
  beta-L-arabinopyranose = L-ribulose [RHEA:14821]
  Cofactors: Mn(2+)
  Evidence for the pathway: by sequence model
